Caption: Each step is mediated by the following enzymes: (1) acetyl-CoA carboxylase, (2–3) malonyl-CoA reductase, (4–6) propionyl-CoA synthase, (7) propionyl-CoA carboxylase, (8) methylmalonyl-CoA epimerase, (9) methylmalonyl-CoA mutase, (10) succinate dehydrogenase, (11) fumarase, (12) succinyl-CoA/malate CoA transferase, and (13) malyl-CoA lyase (B) TCA cycle. Each step is mediated by the following enzymes: (1) citrate synthase, (2–3) aconitase, (4) isocitrate dehydrogenase, (5) 2-oxoacid ferredoxin oxidoreductase or 2-oxoglutarate dehydrogenase, (6) succinyl-CoA synthase, (7) succinate dehydrogenase, (8) fumarase, and (9) malate dehydrogenase. In the reductive direction, the steps are reversed and citrate synthase is replaced by citrate lyase in (1). Diagrams are based on KEGG pathway maps and include enzyme classification numbers (EC) for each step in boxes when available. Box color indicates the identification status of genes encoding a particular step. See and for more information.
Paper: Pathways of Carbon Assimilation and Ammonia Oxidation Suggested by Environmental Genomic Analyses of Marine Crenarchaeota . Steven J Hallam, et al. PLoS Biol. 2006 Apr;4(4):e95. PMC1403158, F1
Pathway figure: Pathways of Carbon Assimilation and Ammonia Oxidation Suggested by Environmental Genomic Analyses of Marine Crenarchaeota
